Caption: (Adapted from []) The enzymes LpxA, LpxC, and LpxD are located in the cytoplasm, whereas LpxH, LpxB, LpxK, WaaA, LpxL and LpxM are anchored to the inner membrane. Substrates for the biosynthetic are highlighted in green: acyl carrier protein (ACP)-bound acyl donors, UDP-N-acetylglucosamine (UDP-GlcNAc), ATP, and CMP-3-deoxy-D-manno-octulosonic acid (CMP-Kdo). The product of the pathway is further modified into variable lipopolysaccharide structures via further glycosylation of the Kdo sugars (not explicitly shown).
Paper: Biosynthesis and Structure-Activity Relationships of the Lipid A Family of Glycolipids. Xirui Xiao, et al. Curr Opin Chem Biol. ;40:127-137. PMC5696077, F1
Pathway figure: Biosynthesis and Structure-Activity Relationships of the Lipid A Family of Glycolipids
